References for The One Electron Transmembrane Transfer Complex (DsrMKJOP) Family (TC 5.B.12)
============================================================

Dörries, M., L. Wöhlbrand, M. Kube, R. Reinhardt, and R. Rabus. (2016). Genome and catabolic subproteomes of the marine, nutritionally versatile, sulfate-reducing bacterium Desulfococcus multivorans DSM 2059. BMC Genomics 17: 918.
Pires, R.H., S.S. Venceslau, F. Morais, M. Teixeira, A.V. Xavier, and I.A. Pereira. (2006). Characterization of the Desulfovibrio desulfuricans ATCC 27774 DsrMKJOP complex--a membrane-bound redox complex involved in the sulfate respiratory pathway. Biochemistry 45: 249-262.